Pathway figure: Identification of major players of the monolignol biosynthetic pathway in secondary wall formation
Paper: Wood Transcriptome Profiling Identifies Critical Pathway Genes of Secondary Wall Biosynthesis and Novel Regulators for Vascular Cambium Development in Populus. Min-Ha Kim, et al. Genes (Basel). 2019 Sep;10(9):690. PMC6770981, F4

Caption: Identification of major players of the monolignol biosynthetic pathway in secondary wall formation. Metabolites in each step of the biosynthetic pathway are shown in the box and all the related genes are shown to the side. Fold changes (X/L) were calculated in Log2. X is a FPKM value of mature developing xylem (MDX) and L is the leaf FPKM value. Color gradient according to fold change values was visualized.
